Type: synthetic organic

Targets:
- M1 receptor [Chrm1] (allosteric modulator, positive; pEC50 8.2; rat; PMID 32337809)
- M1 receptor [CHRM1] (allosteric modulator, positive; pEC50 8.2; human; PMID 32337809)

Ligand: T440